Reaction: UTP + aldehydo-D-ribose 5-phosphate = 5-phospho-alpha-D-ribose 1-diphosphate + UMP + H(+)
Mass and charge balanced.

The same reaction in each source database:
- SABIO-RK: UTP + D-Ribose 5-phosphate = UMP + 5-Phospho-alpha-D-ribose 1-diphosphate

Names: ribose-phosphate diphosphokinase
EC numbers: 2.7.6.1 (ribose-phosphate diphosphokinase)
Source identifiers: SABIO-RK 13917
MetaNetX MNXR144417
